Phospholipid metabolism in Vibrio atlanticus (strain LGP32) (Vibrio splendidus (strain Mel32))

Class: Lipid metabolism

Member: Phosphate acyltransferase, gene plsX (VS_1021), UniProt B7VLY0, EC 2.3.1.274
  a fatty acyl-[ACP] + phosphate = an acyl phosphate + holo-[ACP] [RHEA:42292]
  Location: Cytoplasm
  Evidence for the pathway: by sequence model
Member: Glycerol-3-phosphate acyltransferase, gene plsY (VS_0403), UniProt B7VIV7, EC 2.3.1.275
  an acyl phosphate + sn-glycerol 3-phosphate = a 1-acyl-sn-glycero-3-phosphate + phosphate [RHEA:34075]
  Location: Cell inner membrane; Multi-pass membrane protein
  Evidence for the pathway: by sequence model
